PIK3R2 (phosphoinositide-3-kinase regulatory subunit 2)
Homo sapiens, CollecTRI2

Regulator class: candidate transcription cofactor
Content: signed links from curated resources and from text mining of abstracts (ExTRI2); counts in brackets are statements of an increase or a decrease

Activated targets (43):
- ABCC2 (ATP binding cassette subfamily C member 2): ExTRI2; PMID 15648254, 14620511
- ACTG2 (actin gamma 2, smooth muscle): ExTRI2; PMID 25824462
- AKT1 (AKT serine/threonine kinase 1): ExTRI2 (18 up, 5 down); PMID 11752399, 21293003, 27729613, 27578985, 16990343, 11337495, 31480138, 15671247 and 15 more
- AKT2 (AKT serine/threonine kinase 2): ExTRI2; PMID 24819169
- AXL (AXL receptor tyrosine kinase): ExTRI2; PMID 32385243
- BCL2 (BCL2 apoptosis regulator): ExTRI2; PMID 36444616
- BMP2 (bone morphogenetic protein 2): ExTRI2; PMID 18495116
- BRD4 (bromodomain containing 4): ExTRI2; PMID 34144267
- CASP6 (caspase 6): ExTRI2; PMID 15153476
- CCL2 (C-C motif chemokine ligand 2): ExTRI2; PMID 38137543
- CCND1 (cyclin D1): ExTRI2; PMID 19801633
- CD27 (CD27 molecule): ExTRI2; PMID 38137543
- CXCL8 (C-X-C motif chemokine ligand 8): ExTRI2 (2 up, 0 down); PMID 18243161, 36444616
- CYP2E1 (cytochrome P450 family 2 subfamily E member 1): ExTRI2; PMID 33214856
- FAS (Fas cell surface death receptor): ExTRI2; PMID 38137543
- ICAM1 (intercellular adhesion molecule 1): ExTRI2; PMID 17299794
- IGF1R (insulin like growth factor 1 receptor): ExTRI2 (2 up, 0 down); PMID 31480138, 17344071, 7642582
- IL1B (interleukin 1 beta): ExTRI2; PMID 36444616
- IL6 (interleukin 6): ExTRI2; PMID 36444616
- IL7 (interleukin 7): ExTRI2; PMID 38137543
- INSR (insulin receptor): ExTRI2 (2 up, 0 down); PMID 31480138
- LGALS1 (galectin 1): ExTRI2; PMID 8264609
- MAPK8 (mitogen-activated protein kinase 8): ExTRI2; PMID 14504291
- MCL1 (MCL1 apoptosis regulator, BCL2 family member): ExTRI2; PMID 26517243
- MMP13 (matrix metallopeptidase 13): ExTRI2; PMID 19038372
- MMP14 (matrix metallopeptidase 14): ExTRI2; PMID 17534446
- MMP2 (matrix metallopeptidase 2): ExTRI2 (4 up, 0 down); PMID 12805379, 32922544, 36444616, 16951163
- MMP9 (matrix metallopeptidase 9): ExTRI2 (2 up, 1 down); PMID 17121913, 32922544, 36444616
- MTOR (mechanistic target of rapamycin kinase): ExTRI2 (2 up, 0 down); PMID 27048245, 21421804
- NOS3 (nitric oxide synthase 3): ExTRI2; PMID 15665327, 22158866
- PDK1 (pyruvate dehydrogenase kinase 1): ExTRI2 (2 up, 0 down); PMID 31480138
- PIK3R1 (phosphoinositide-3-kinase regulatory subunit 1): ExTRI2 (6 up, 4 down); PMID 9162069, 16899552, 1332046, 16166093, 9295282, 10328886, 16306077, 11337495 and 4 more
- PLCG1 (phospholipase C gamma 1): ExTRI2; PMID 18564062
- PTGS2 (prostaglandin-endoperoxide synthase 2): ExTRI2; PMID 16540596
- RAC1 (Rac family small GTPase 1): ExTRI2; PMID 23986799, 18387945
- RET (ret proto-oncogene): ExTRI2; PMID 32944639
- RPS6KB1 (ribosomal protein S6 kinase B1): ExTRI2 (2 up, 0 down); PMID 11684675, 27048245
- SI (sucrase-isomaltase): ExTRI2; PMID 14699157
- TGFBR2 (transforming growth factor beta receptor 2): ExTRI2; PMID 12794834
- TIMP3 (TIMP metallopeptidase inhibitor 3): ExTRI2; PMID 17376651
- TNFRSF21 (TNF receptor superfamily member 21): ExTRI2; PMID 38137543
- TNFRSF8 (TNF receptor superfamily member 8): ExTRI2; PMID 38137543
- TNFRSF9 (TNF receptor superfamily member 9): ExTRI2; PMID 38137543

Repressed targets (19):
- RB1 (RB transcriptional corepressor 1): ExTRI2 (0 up, 2 down); PMID 36857183
- ERBB2 (erb-b2 receptor tyrosine kinase 2): ExTRI2; PMID 11389077
- PIK3CB (phosphatidylinositol-4,5-bisphosphate 3-kinase catalytic subunit beta): ExTRI2; PMID 21362552
- ALPI (alkaline phosphatase, intestinal): ExTRI2; PMID 11313308
- NKX3-2 (NK3 homeobox 2): ExTRI2; PMID 26363466
- IRS2 (insulin receptor substrate 2): ExTRI2 (0 up, 2 down); PMID 14504291, 11752399
- CBL (Cbl proto-oncogene): ExTRI2; PMID 19190244
- FOXO3 (forkhead box O3): ExTRI2; PMID 25824462
- ABCC1 (ATP binding cassette subfamily C member 1 (ABCC1 blood group)): ExTRI2; PMID 14620511, 15648254
- PTEN (phosphatase and tensin homolog): ExTRI2; PMID 20505341, 18769113
- CBLB (Cbl proto-oncogene B): ExTRI2; PMID 19190244
- PIK3CA (phosphatidylinositol-4,5-bisphosphate 3-kinase catalytic subunit alpha): ExTRI2; PMID 9488453
- INS (insulin): ExTRI2; PMID 31481652
- MAPK1 (mitogen-activated protein kinase 1): ExTRI2 (1 up, 1 down); PMID 9162091, 19286672
- ERBB3 (erb-b2 receptor tyrosine kinase 3): ExTRI2; PMID 11389077
- GSTK1 (glutathione S-transferase kappa 1): ExTRI2; PMID 14620511
- XRCC5 (X-ray repair cross complementing 5): ExTRI2 (0 up, 3 down); PMID 15470482
- BAX (BCL2 associated X, apoptosis regulator): ExTRI2; PMID 36444616
- GLI1 (GLI family zinc finger 1): ExTRI2; PMID 23900341

Targets with no sign in the literature, given a positive sign by the database's default rules (15):
- ABCC3 (ATP binding cassette subfamily C member 3): ExTRI2; PMID 10213370
- DNAH8 (dynein axonemal heavy chain 8): ExTRI2; PMID 15648254
- DPYSL2 (dihydropyrimidinase like 2): ExTRI2; PMID 36621846
- EPOR (erythropoietin receptor): ExTRI2; PMID 8276859
- EZH2 (enhancer of zeste 2 polycomb repressive complex 2 subunit): ExTRI2; PMID 35418124
- FLT3 (fms related receptor tyrosine kinase 3): ExTRI2; PMID 9918857
- FOS (Fos proto-oncogene, AP-1 transcription factor subunit): ExTRI2; PMID 10187776
- GNRH1 (gonadotropin releasing hormone 1): ExTRI2; PMID 19541766
- IL2 (interleukin 2): ExTRI2; PMID 9162091
- IRS1 (insulin receptor substrate 1): ExTRI2; PMID 17344071, 20018868
- IVNS1ABP (influenza virus NS1A binding protein): ExTRI2; PMID 28814525
- PGP (phosphoglycolate phosphatase): ExTRI2; PMID 15648254
- PIK3CG (phosphatidylinositol-4,5-bisphosphate 3-kinase catalytic subunit gamma): ExTRI2; PMID 37090079
- SYK (spleen associated tyrosine kinase): ExTRI2; PMID 17336612
- YWHAB (tyrosine 3-monooxygenase/tryptophan 5-monooxygenase activation protein beta): ExTRI2; PMID 37090079
